A biosynthetic gene cluster
Organism: Aspergillus terreus NIH2624 (NCBI taxon 341663)
Biosynthetic class: NRPS, Type I
Locus: CH476596.1, positions 327913-330691. Evidence linking the locus to the compound: Knock-out studies
Annotation: completeness unknown, quality questionable.

Genes, in cluster order
ATEG_02004 (EAU36966.1; 915 aa, - strand): predicted protein. predicted role: biosynthetic; domain order AMP-binding - PP-binding - Thioesterase

Assembly line
Module Unk01 on ATEG_02004 (NRPS type1): adenylation selecting 4-hydroxyphenylpyruvic acid [Structure-based inference [PMID 23841722]]

References: PMID 23841722, doi:10.1021/ol401384v

This cluster makes aspulvinone H, aspulvinone B1 (MIBiG BGC0002274).

Compounds
aspulvinone H: SMILES CC(=CCC1=C(C=CC(=C1)/C=C\2/C(=C(C(=O)O2)C3=CC(=C(C=C3)O)CC=C(C)C)O)O)C; database ids npatlas:NPA006062
aspulvinone B1